Retinyl-ester-(cellular-retinol-binding-protein) (cpd12589) in ModelSEED biochemistry

formula C21H29O2R, charge 0, mass 314.0; SMILES *C(=O)OC/C=C(C)/C=C/C=C(C)/C=C/C1=C(C)CCCC1(C)C

KEGG C04680

Formed in:
- Lecithin + Retinol-(cellular-retinol-binding-protein) <=> 3-Lysolecithin + Retinyl-ester-(cellular-retinol-binding-protein) (rxn06717, EC 2.3.1.135)
- Retinol + Lecithin <=> 3-Lysolecithin + Retinyl-ester-(cellular-retinol-binding-protein) (rxn39469)